Pathway figure: Work model for NLRX1-mediated MAVS degradation during viral infection
Paper: NLRX1 Mediates MAVS Degradation To Attenuate the Hepatitis C Virus-Induced Innate Immune Response through PCBP2. Yuwen Qin, et al. J Virol. 2017 Dec 1;91(23):e01264-17. PMC5686720, FIG 11
Automatic matches of the figure's words to Homo sapiens gene names (unchecked): MAVS, PCBP2, NLRX1, TBK1, IRF3

Caption: Work model for NLRX1-mediated MAVS degradation during viral infection. NLRX1 recruits PCBP2 to MAVS and induces the K48-linked polyubiquitination and degradation of MAVS, leading to the negative regulation of the IFN signaling pathway activated by HCV infection, and eventually promoting persistent viral infection.
